# Liver Cirrhosis, Alcoholic
Organism: Homo sapiens
Source: DisGeNet, disease

Members (17):
1. BCL2, CAT, COL3A1, CYP2E1, IL6, MBOAT7, MIR17HG, MMP2, MPO, PNPLA3, RELA, SMAD3, SOD2, TGFB1, TIMP1, TM6SF2, TNF